Reaction: delta-3,4,5,6-Tetrachlorocyclohexene <=> 5,6-Dichloro-1,3-cyclohexadiene + 2 Cl-
KEGG reaction R05534

Equation
delta-3,4,5,6-Tetrachlorocyclohexene <=> 5,6-Dichloro-1,3-cyclohexadiene + 2 Cl-

Compounds
  Cl- (C00698, Cl)
  delta-3,4,5,6-Tetrachlorocyclohexene (C06989, C6H6Cl4)
  5,6-Dichloro-1,3-cyclohexadiene (C11352, C6H6Cl2)

Substrate-product pairs
  delta-3,4,5,6-Tetrachlorocyclohexene / 5,6-Dichloro-1,3-cyclohexadiene (RC01406)

Pathways
  Chlorocyclohexane and chlorobenzene degradation (map00361)
  Microbial metabolism in diverse environments (map01120)

Comment
  incomplete reaction (unidentified electron-donor)
  subsequently R05535 or R05536
